Level of organisation: Molecular
Cell type: Endometrium epithelium
Organ: organ
Component: process sulfotransferase activity (GO:0008146), object estrogen sulfotransferase (PR:000032783), action decreased
Downstream events: Estradiol availability, increased
Taxa (evidence): Vertebrates, Invertebrates
Life stages: All life stages
Sex: Unspecific

Name: Inhibition of Sulfotransferase E1 (SULT1E1)
Key event 2155, AOP-Wiki

Part of:
- SULT1E1 inhibition leading to uterine adenocarcinoma via increased estrogen availability at target organ level (AOP 504, as molecular initiating event)

How it works:
Biological state
Sulfotransferases (SULTs) are phase-2 enzymes responsible for the sulfation of various endogenous and exogenous substrates using 3’-phosphoadenosine 5’- phosphosulfate (PAP-sulfate, PAPS) as a sulfate donor (Fig. 1).
Figure 1. SULT-catalyzed reaction with PAPS as the cosubstrate (Wang and James, 2015).
SULTs are single globular proteins with a characteristic α/β motif consisting of a five-stranded parallel β -sheet surrounded by α -helices. The b-sheet constitutes the PAPS-binding site and the core of the catalytic site. While sequence conservation is rather low between SULTs, their fold and catalytic features are highly conserved. Two essential components of their actions are the PAPS binding activity (which is common among various SULTs) and the substrate binding activity (which is specific for individual SULTs) (Wang and James, 2006). SULTs are traditionally named after their preferred substrate. Nevertheless, SULTs show a broad substrates specificity, thanks to plasticity at the active site (Mueller et al., 2015).
The occupation of one or both of the two essential components of SULT (PAPS and substrate binding regions) may cause inhibition of SULT activity. Various xenobiotics including dietary and environmental chemicals, some therapeutic drugs, PAPS analogues, derivatives of substrate, some library compounds, etc were shown to inhibit one or more SULT. Some inhibitors were isoform selective, while others inhibited all forms of SULT (Wang and James, 2006).
At least 9 different forms of human SULT have been cloned and sequenced and according to their amino acid identity they are classified into distinct families (> 45% amino acid sequence identity) and subfamilies (> 60% amino acid sequence identity). The SULT1 family members are divided in four subfamilies e.g., 1A, 1B, 1C and 1E.
SULT1E1 is a key enzyme in estrogen homeostasis, the sulfation of estrogens leads to their inactivation i.e., the molecule has no effect at the estrogen receptor (UniProt, available at: https://www.uniprot.org/; Hempel et al., 2000) (Fig. 2).
Figure 2. Schematic sulfation pathway of estrogens. STS, steroid sulfatase; PAPS, 3’ -phosphoadenosine 5’ -phosphosulfate; PAP, 3’ -phosphoadenosine 5’ -phosphate (adapted from Yi et al., 2021).
The enzyme also sulfates dehydroepiandrosterone (DHEA), pregnenolone, (24S)-hydroxycholesterol and xenobiotic compounds like ethinylestradiol, equalenin, diethyl stilbesterol and 1-naphthol at significantly lower efficiency. In fact, the preferred substrate of SULT1E1 is oestradiol as reflected by the low Km and high Vmax/Km values (Figure 3) (UniProt; Hempel et al., 2000).
Figure 3. Kinetic Analysis of Wild-Type humSULT1E1 Proteins with Various Sulfotransferase Substrates 9adapted from Hempel et al., 2000).
The maximal E2 sulfation was observed at a concentration of approx. 20 nM with substrate inhibition at higher E2 concentrations (Falany et al., 1995).
Biological compartment
In the mammalian organisms there are membrane and cytosolic SULTs. The membrane bound sulfotransferases sulfonate large endogenous molecules playing a crucial role in the post-translation modification of proteins. Cytosolic sulfotransferases sulfonate endogenous steroids and neurotransmitters, this resulting in alteration of their activity (UniProt: Hempel et al., 2000). SULT1E1 enzyme belongs to the category of cytoplasmic soluble sulfotransferases, with the protein mainly localised in the cytosol (Reinen and Vermeulen 2015).
SULT1E1 gene is moderately to highly (intestine, liver, skin, vagina) expressed in various human body tissues (UniProt, Human Protein Atlas - HPA). Regarding the uterus, it was demonstrated by Falany et al., 1998, and then by Utsunomiya and colleagues in 2004, that normal cycling endometrium expresses active SULT1E1 protein in glandular cells during the secretory phase of menstrual cycle. The results of the studies above mentioned indicate that the expression of SULT1E1 in human endometrial tissues is most likely regulated by progesterone secreted from the ovaries.
Orthologs to SULT1E1 are described in various mammalian species (including rat and mouse) (bgee.org).
In rodents, data demonstrates expression of SULT1E1 in the uterus of mouse, whereas no clear information is available in rats (bgee.org). This is in line with the information reported in another study indicating that the expression of SULT1E1 is species specific; however, despite differences in the tissue distribution pathway it can be concluded that SULT1E1 is mainly expressed in male and female sex organs as well as placenta (Alnouti and Klaassen, 2006).
General role in biology
SULT1E1 is an enzyme responsible for a major pathway of E2 biotransformation (sulfation) and plays a key role in E2 bioavailability and activity in target tissues.
The sulfation of E2 in the liver makes the compound more soluble and favours its renal excretion, but also creates plasmatic stores of sulphated E2 increased stability and longer half-life than unconjugated compounds (e.g., 10– 12 h vs. 20–30 min for and a longer half-life than E2) that serve as a reservoir for the formation of biologically active steroids (Reed et al., 2005, Shevtsov et al., 2003). The sulfation of E2 in estrogen sensitive tissues by locally expressed SULT1E1, contributes to determining the ratio of the active free estrogen to the inactive estrogen sulphate in an interplay with desulphation by the enzyme sulfatase (reviewed by Alnouti and Klaassen, 2006). Local SULT1E1 is suggested to play an important role in protecting estrogen sensitive tissues from extreme estrogenic effects (Secky et al. 2013).
Inhibition of SULT1E1 activity by Endocrine Disruptive Chemicals (EDCs) or lower SULT1E1 expression levels may lead to a higher availability of biologically active E2 in the endometrium, which can result in a higher cell proliferation or estrogen stimulated DNA synthesis (Reinen and Vermeulen 2015). The expression of SULT1E1 was significantly downregulated (p = 0.0392) in endometrial cancer tissue from premenopausal women, with significantly lower levels seen in cancer and adjacent control tissue from postmenopausal women as compared to premenopausal women (Sinhrein et al., 2017).
While inhibition of SULT1E1 can occur in various tissues, in the context of AOP504 the uterine compartment is considered.

How it is measured or detected:
Both SULT1E1 expression and function can be measured in tissues and in recombinant systems, such as e.g., Salmonella typhimurium (Kester et al., 2002), Escherichia coli (Parker et al., 2018), V79-1E1 Chinese hamster cells line (Hamers et al., 2006) and in HepG2 cell (Maiti et al., 2007).
Expression (gene expression and proteins level)
- qRT-PCRn, Northern blotting: SULT1E1 expression (Konings et al., 2018)
- Western blotting: SULT1E1 protein levels (Konings et al., 2018)
- Immunohistochemistry: protein levels (Konings et al., 2018)
Activity (formation of E2 sulfate)
- Sulfotransferase kinetic assay: radiometric assays (Hempel et al., 2000; Falany et al., 1995)
In these assays, different types of inhibition of SULT activity, such as competitive, non-competitive and mixed type can be also determined by Lineweaver-Burk analysis (Kester et al., 2002; Hamers et al., 2006).
- Levels of sulphated estrogens and/or ratio of conjugated E2/non conjugated E2 (in tissue or in plasma):
- liquid chromatography/mass spectrometry (LC/MS); LC-MS/MS after chemical or enzymatic hydrolysis and extraction (Borghoff et al., 2016, Wudy et al., 2018).
- Radioimmuno Assay (RIA)
- Computational models for SULTE1 activation and such as QSAR model for E2-SULT inhibition are also used to demonstrate the criteria for potent inhibition of estrogen sulfotransferase (Harju et al., 2007; Gosavi et al., 2013).

Taxonomic applicability:
SULT1E1 is the high-affinity enzyme responsible for E2 sulfation at nanomolar concentrations and it is expressed in various tissues. SULT1E1 in the liver plays a role in the sulfation of circulating E2, and intestine-liver during hepatic-mediated first-pass metabolism; SULT1E1 in estrogen sensitive tissues has a role in the local modulation of E2 sulfation. Estrogenic signalling is not elicited by sulphated E2 since it does not bind to ERs. Inhibition of SULT1E1 could decrease E2 sulfation, and consequently increase the levels of non-sulphated (active) E2 available to estrogenic activation pathways.
Sex: Both sexes.
Taxonomic Applicability: in the context of AOP504 the taxonomic applicability is restricted to mammals; however, SULT1E1 is also present in other species invertebrate species and fish/avian/amphibian. SULT1E1 was identified and cloned in human and various mammalian species (Fig. 4). Overall, it has been reported that protein sequence homology between human and some mammalian species is above 71% (UniProt, Yi et al., 2021).
Table 1. SULT1E1 expression in other mammalian species (adapted from Yi et al., 2021).
The first SULT1E1 crystal structure to be reported in mammals was the mouse estrogen sulfotransferase (mouSULT1E1); mouSULT1E1 and humSULT1E1 share the 77% amino acid identify and conserve the main active sites (Fig. 5), the Km for E2 is in the nanomolar range for both the species.
Figure 5. Schematic diagram of the humSULT1E1 substrate binding (Hempel et al., 2000).
In rodents, data demonstrates expression of SULT1E1 in uterus of mouse, whereas no clear information is available in rats (bgee.org).
Studies in marine and freshwater fish have shown that steroid catabolism pathways are broadly similar to those identified in mammals, including the participation of SULT enzymes; however, it is noted that none of the enzyme studies exhibit Km values at nanomolar levels, as reported for human SULT1E1; further research in this area is needed (James, 2011).
Invertebrates are not investigated as part of AOP504.
Life Stages: SULT1E1 is expressed in the human embryo and is also highly expressed in a wide range of foetal tissues, such as the liver, lung, kidney, and hormone-dependent tissues—such as the testis or endometrium; its expression in adults is lower than in the foetus and placenta (Yi et al., 2021). However, AOP504 is focused on adulthood.

References:
Borghoff SJ, Wikoff D, Harvey S and Haws L, 2016. Dose- and time-dependent changes in tissue levels of tetrabromobisphenol A (TBBPA) and its sulfate and glucuronide conjugates following repeated administration to female Wistar Han Rats. Toxicol Rep, 3:190-201. doi: 10.1016/j.toxrep.2016.01.007
Brooks SC, Rozhin J, Pack BA, Horn L, Godefroi VC, Locke ER, Zemlicka J and Singh DV, 1978. Role of sulfate conjugation in estrogen metabolism and activity. J Toxicol Environ Health, 4:283-300. doi: 10.1080/15287397809529662
Chetrite GS, Cortes-Prieto J, Philippe JC, Wright F and Pasqualini JR, 2000. Comparison of estrogen concentrations, estrone sulfatase and aromatase activities in normal, and in cancerous, human breast tissues. J Steroid Biochem Mol Biol, 72:23-27. doi: 10.1016/s0960-0760(00)00040-6
ECHA, 2006. 2,2’,6,6’-TETRABROMO-4,4’-ISOPROPYLIDENEDIPHENOL (TETRABROMOBISPHENOL-A or TBBP-A) Part II – human health United Kingdom, European Chemicals Agency.
Falany JL, Azziz R and Falany CN, 1998. Identification and characterization of cytosolic sulfotransferases in normal human endometrium. Chem Biol Interact, 109:329-339. doi: 10.1016/s0009-2797(97)00143-9
Gosavi RA, Knudsen GA, Birnbaum LS and Pedersen LC, 2013. Mimicking of estradiol binding by flame retardants and their metabolites: a crystallographic analysis. Environ Health Perspect, 121:1194-1199. doi: 10.1289/ehp.1306902
Hamers T, Kamstra JH, Sonneveld E, Murk AJ, Kester MH, Andersson PL, Legler J and Brouwer A, 2006. In vitro profiling of the endocrine-disrupting potency of brominated flame retardants. Toxicol Sci, 92:157-173. doi: 10.1093/toxsci/kfj187
Kester MH, Bulduk S, van Toor H, Tibboel D, Meinl W, Glatt H, Falany CN, Coughtrie MW, Schuur AG, Brouwer A and Visser TJ, 2002. Potent inhibition of estrogen sulfotransferase by hydroxylated metabolites of polyhalogenated aromatic hydrocarbons reveals alternative mechanism for estrogenic activity of endocrine disrupters. J Clin Endocrinol Metab, 87:1142-1150. doi: 10.1210/jcem.87.3.8311
Konings G, Brentjens L, Delvoux B, Linnanen T, Cornel K, Koskimies P, Bongers M, Kruitwagen R, Xanthoulea S and Romano A, 2018. Intracrine Regulation of Estrogen and Other Sex Steroid Levels in Endometrium and Non-gynecological Tissues; Pathology, Physiology, and Drug Discovery. Frontiers in pharmacology, 9:940. Doi:10.3389/fphar.2018.00940. Available online: http://europepmc.org/abstract/MED/30283331
Li G, Zhang J, Jin K, He K, Zheng Y, Xu X, Wang H, Wang H, Li Z, Yu X, Teng X, Cao J and Teng L, 2013. Estrogen receptor-α36 is involved in development of acquired tamoxifen resistance via regulating the growth status switch in breast cancer cells. Mol Oncol, 7:611-624. doi: 10.1016/j.molonc.2013.02.001
Reinen J and Vermeulen NP, 2015. Biotransformation of endocrine disrupting compounds by selected phase I and phase II enzymes--formation of estrogenic and chemically reactive metabolites by cytochromes P450 and sulfotransferases. Curr Med Chem, 22:500-527. doi: 10.2174/0929867321666140916123022
Shevtsov S, Petrotchenko EV, Pedersen LC and Negishi M, 2003. Crystallographic analysis of a hydroxylated polychlorinated biphenyl (OH-PCB) bound to the catalytic estrogen binding site of human estrogen sulfotransferase. Environ Health Perspect, 111:884-888. doi: 10.1289/ehp.6056
Utsunomiya H, Ito K, Suzuki T, Kitamura T, Kaneko C, Nakata T, Niikura H, Okamura K, Yaegashi N and Sasano H, 2004. Steroid sulfatase and estrogen sulfotransferase in human endometrial carcinoma. Clin Cancer Res, 10:5850-5856. doi: 10.1158/1078-0432.Ccr-04-0040
Wang LQ and James MO, 2006. Inhibition of sulfotransferases by xenobiotics. Curr Drug Metab, 7:83-104. doi: 10.2174/138920006774832596